Caption: It is well known that TME has unique physiological characteristics such as irregular acidic pH and hypoxia, which can cause the up- and/or down-regulation of certain biomolecules such as enzymes.,- Because of abnormal proliferation of cancer cells and irregular vascular network in not being able to supply sufficient blood to all cancer cells, cancer cells experience hypoxia, and as a consequence, they show an increased dependency on glycolysis for the energy provision instead of oxidative phosphorylation that is defined as Warburg effect.,, This glycolysis pathway leads to the production of a large amount of lactate and H+ ions. One of the adaptive mechanisms of cancer cells to adverse conditions is the activation of hypoxia-inducible factor-1 (HIF-1), which may result in the overexpression of the pH-regulating proteins, including isoforms II, IX, and XII of carbonic anhydrases (CAs), Na+/H+ exchanger 1 (NHE1), and V-type H+-ATPase (V-ATPase). The expression levels of these molecular machinery pieces seem to be strongly enhanced under the hypoxic conditions via HIF-1 pathway concurrent with the glycolysis phenomenon., represents the molecular machinery involved in the pH dysregulation phenomenon in the TME. All these events result in the outward transportation of accumulated acidic byproducts into the extracellular fluid (ECF) in the TME, which makes the extracellular pH of solid tumors become more acidic compared to the normal tissues. Such an acidic condition of the TME can influence the integrity of the extracellular matrix (ECM), and hence, remodel the TME by the degradation of the ECM in favor of further metastasis and progression of cancer. The acidic condition in the serial extracellular fluid (ECF) of solid tumors may provoke the exocytosis in cancer cells. All these incidences create a complex dynamic situation within TME, which result in capricious cacophonous functions in cancer cells along with other stromal cells such as the immune system cells. Under such circumstances, the rebellious cancer cells develop defense mechanisms against anticancer agents and circumvent the immunosurveillance functionalities. The emergence of such complexity makes the treatment of solid tumors very problematic.,,
Paper: Renewed interests in carbonic anhydrase IX in relevance to breast cancer treatment. Mitra Dolatkhah, et al. Bioimpacts. 2019;9(4):195-197. PMC6879713, F1
Pathway figure: Renewed interests in carbonic anhydrase IX in relevance to breast cancer treatment
